Curated chemical-gene interactions, Comparative Toxicogenomics Database
Organism: Danio rerio

Effects on cell and tissue processes:
- Etidronic Acid inhibits the reaction [the compound results in decreased bone mineralization], in Embryo, Nonmammalian, Spine (PMID 30217005)
- the compound results in decreased bone mineralization, in Embryo, Nonmammalian, Spine (PMID 30217005)
- sanggenone C inhibits the reaction [the compound results in decreased bone mineralization], in Embryo, Nonmammalian, Spine (PMID 30217005)
- the compound inhibits the reaction [Trinitrobenzenesulfonic Acid results in increased inflammatory response], in Embryo, Nonmammalian, Intestines (PMID 37001296)
- the compound affects the reaction [[Trinitrobenzenesulfonic Acid affects lipid metabolic process] which affects the abundance of Triglycerides], in Embryo, Nonmammalian (PMID 37001296)
- the compound inhibits the reaction [Trinitrobenzenesulfonic Acid results in increased neutrophil migration], in Embryo, Nonmammalian, Tail (PMID 37001296)

Compound: Prednisone (MeSH D011241)
